Text mining of the figure suggests these Homo sapiens genes: PTPRN, ADCYAP1R1, RAPGEF3, GRIA4, MCAM, APTR, LAMB2, PDIA3, RYR3, TEF, APP, FPR1, LTBP2, SPP1, CD99, ALDOA

Caption: Network 2 (metabolic disease, renal and urologic disease, and molecular transport) generated by pathway analysis of the hot list. This network is also displayed as nodes (genes or gene products) and edges. Fx indicates function. *Indicates that components mapped to multiple protein database entries of a single gene. For further explanation of the lines and symbols used, see and its legend.
Paper: Proteomic Changes in Cerebrospinal Fluid of Presymptomatic and Affected Persons Carrying Familial Alzheimer Disease Mutations. John M. Ringman, et al. Arch Neurol. ;69(1):96-104. PMC3632731, F2
Pathway figure: Network 2 (metabolic disease, renal and urologic disease, and molecular transport) generated by pathway analysis of the hot list
